Thyroxine (T4) in serum, Decreased leads to Decreased, Triiodothyronine (T3)
Key event relationship 2038, AOP-Wiki
Upstream event: Thyroxine (T4) in serum, Decreased
Downstream event: Decreased, Triiodothyronine (T3)

Taxa (evidence): zebrafish (high), fathead minnow (moderate)
Life stages: Juvenile (moderate), Larvae (moderate)
Sex: Unspecific (moderate)

Part of:
- Thyroperoxidase inhibition leading to increased mortality via reduced anterior swim bladder inflation (AOP 159)
- Thyroperoxidase inhibition leading to altered visual function via altered retinal layer structure (AOP 363)
- Thyroperoxidase inhibition leading to altered visual function via decreased eye size (AOP 364)
- Thyroperoxidase inhibition leading to altered visual function via altered photoreceptor patterning (AOP 365)

Description:
When serum thyroxine (T4) levels are decreased, less T4 is available for conversion to the more biologically active triiodothyronine (T3). While some thyroid hormone (TH) disrupting mechanisms can immediately affect T3 levels, including deiodinase inhibition, other mechanisms reduce T4 levels, for example through inhibition of TH synthesis, leading to decreased T3 levels.
Since in fish early life stages TH are typically measured on a whole-body level, it is currently uncertain whether TH levels changes occur at the serum and/or tissue level. Pending more dedicated studies, whole-body TH levels are often considered a proxy for serum TH levels.
This key event relationship is not always evident. This could be due to feedback/compensatory mechanisms that in some cases seem to be able to maintain T3 levels even though T4 levels are reduced, for example through increased conversion of T4 to T3 by deiodinases.

Biological plausibility:
When serum thyroxine (T4) levels are decreased, less T4 is available for conversion to the more biologically active triiodothyronine (T3). It is plausible to assume that while some thyroid hormone (TH) disrupting mechanisms can immediately affect T3 levels, including deiodinase inhibition, other mechanisms reduce T4 levels, for example through inhibition of TH synthesis, leading to decreased T3 levels.

Empirical evidence:
- A decrease in whole-body T4 and T3 was observed in zebrafish exposed to methimazole from fertilization until the age of 21 and 32 days and to propylthiouracil until the age of 14, 21 and 32 days (Stinckens et al., 2020). Additionally, a strong correlation was observed between T4 and T3 levels. Both compounds are TPO inhibitors expected to inhibit TH synthesis.
- A dose-dependent decrease in whole-body T4 and T3 was observed in zebrafish exposed to perfluorooctanoic acid and perfluoropolyether carboxylic acids from fertilization until the age of 5 days (Wang et al., 2020). The exact mechanisms by which PFAS disrupt the TH system remain uncertain.
- While T4 measurements could not be acquired in fathead minnows exposed to 1 mg/L 2-mercaptobenzothiazole, a TPO inhibitor, for 14 days, a significant decrease in T3 was observed (Nelson et al., 2016). The decreased T3 levels were likely the result of reduced T4 synthesis.
- Besson et al. (2020) showed both decreased T4 levels and decreased T3 levels in metamorphosing convict surgeonfish exposed to chlorpyrifos.

Uncertainties and inconsistencies:
- Since in fish early life stages THs are typically measured on a whole body level, it is currently uncertain whether TH level changes occur at the serum and/or tissue level. Pending more dedicated studies, whole body TH levels are considered a proxy for serum TH levels.
- This key event relationship is not always evident. This could be due to feedback/compensatory mechanisms that in some cases seem to be able to maintain T3 levels even though T4 levels are reduced, for example through increased conversion of T4 to T3 by deiodinases. Examples of studies showing reduced T4 levels in the absence of reduced T3 levels:
- Zebrafish exposed to 0.35 mg/L 2-mercaptobenzothiazole, a TPO inhibitor, through 32 dpf showed decreased whole-body T4, but T3 levels showed particularly large variation and overall were not significantly decreased (Stinckens et al., 2016).
- Although T4 content of 28 dpf larval fathead minnows exposed to 32 or 100 µg/l methimazole, a TPO inhibitor, was reduced, these fish showed no change in whole body T3 content (Crane et al., 2006). Significantly higher T3/T4 ratios in fish held in 100 µg/l methimazole suggest an increased conversion of T4 to T3 or reduced degradation and conjugation during continued exposure to methimazole

Quantitative understanding:
Stinckens et al. (2020, supplementary information) showed a significant linear relationship between whole body T3 and T4 concentrations at 21 and 32 days post fertilization after continuous exposure of zebrafish to methimazole and propylthiouracil, two inhibitors of TH synthesis.

Feedback loops:
This key event relationship is not always evident. This could be due to feedback/compensatory mechanisms that in some cases seem to be able to maintain T3 levels even though T4 levels are reduced, for example through increased conversion of T4 to T3 by deiodinases. Examples of studies showing reduced T4 levels in the absence of reduced T3 levels:
- Zebrafish exposed to 0.35 mg/L 2-mercaptobenzothiazole, a TPO inhibitor, through 32 dpf showed decreased whole-body T4, but T3 levels showed particularly large variation and overall were not significantly decreased (Stinckens et al., 2016).
- Although T4 content of 28 dpf larval fathead minnows exposed to 32 or 100 µg/l methimazole, a TPO inhibitor, was reduced, these fish showed no change in whole body T3 content (Crane et al., 2006). Significantly higher T3/T4 ratios in fish held in 100 µg/l methimazole suggest an increased conversion of T4 to T3 or reduced degradation and conjugation during continued exposure to methimazole
This relationship depends on the MIE that is causing the decrease in T3. For example, deiodinase inhibition results in reduced activation of T4 to T3 and thus in reduced T3 levels; increased T4 levels have been observed, probably as a compensatory mechanism in response to the lower T3 levels. For example, Cavallin et al. (2017) exposed fathead minnows to iopanoic acid, a deiodinase inhibitor, and observed T4 increases together with T3 decreases.

Taxonomic applicability:
Taxonomic: Thyroid follicles mainly produce T4 and to a lesser extent T3 across vertebrates. When serum T4 levels are decreased, less T4 is available for conversion to the more biologically active T3. This key event relationship is not always evident. This could be due to feedback/compensatory mechanisms that in some cases seem to be able to maintain T3 levels even though T4 levels are reduced, for example through increased conversion of T4 to T3 by deiodinases. These feedback mechanisms can also differ across species. Therefore, although this KER is plausibly applicable across vertebrates, variation can be expected. In zebrafish and fathead minnow, several studies reported evidence for a relationship between whole body T4 and T3 levels (Nelson et al., 2016; Stinckens et al., 2020, Wang et al., 2020).
Life stage: This key event relationship is applicable to late larvae and juveniles rather than to embryos, because of the presence of maternal TH in embryos.
Uncertainties during embryonic life stage:
- A decrease in whole body T4 was observed in fathead minnows exposed to 1 mg/L 2-mercaptobenzothiazole (MBT), a TPO inhibitor, until 6 dpf (Nelson et al., 2016). In contrast, there was no observed effect on T3 in fathead minnows exposed to MBT until 6 dpf. Comparably, zebrafish exposed to 0.4 or 0.7 mg/L MBT thruntilough 120 hpf showed decreased whole body T4 but not T3 (Stinckens et al., 2016). During this early larval life stage, T3 may have been derived from maternal T4. In addition, it could be produced from further depletion of any T4 still produced by the thyroid gland (as TPO may not have been fully inhibited at the tested exposure concentrations).
- Since exposure to PFAS did result in decreased whole-body T4 and T3 in 5 day old zebrafish, the life-stage specificity possibly depends on the mechanism that lies at the basis of the TH changes (Wang et al., 2020). The exact mechanisms by which PFAS disrupt the TH system remain uncertain. Compounds that directly reduce T3 levels (e.g., deiodinase inhibitors) in addition to reducing T4 levels via another mechanism can be expected to result in decreased T4 and T3 levels.
Sex: The KE is plausibly applicable to both sexes. Thyroid hormones are essential in both sexes and the components of the HPT-axis are identical in both sexes. There can however be sex-dependent differences in the sensitivity to the disruption of thyroid hormone levels and the magnitude of the response. In humans, females appear more susceptible to hypothyroidism compared to males when exposed to certain halogenated chemicals (Hernandez‐Mariano et al., 2017; Webster et al., 2014). In adult zebrafish, Liu et al. (2019) showed sex-dependent changes in thyroid hormone levels and mRNA expression of regulatory genes including corticotropin releasing hormone (crh), thyroid stimulating hormone (tsh) and deiodinase 2 after exposure to organophosphate flame retardants. The underlying mechanism of any sex-related differences remains unclear.

References:
Besson, M., Feeney, W. E., Moniz, I., François, L., Brooker, R. M., Holzer, G., Metian, M., Roux, N., Laudet, V., & Lecchini, D. (2020). Anthropogenic stressors impact fish sensory development and survival via thyroid disruption. Nature Communications, 11(1). https://doi.org/10.1038/s41467-020-17450-8
Cavallin, J.E., Ankley, G.T., Blackwell, B.R., Blanksma, C.A., Fay, K.A., Jensen, K.M., Kahl, M.D., Knapen, D., Kosian, P.A., Poole, S.T., Randolph, E.C., Schroeder, A.L., Vergauwen, L., Villeneuve, D.L., 2017. Impaired swim bladder inflation in early life stage fathead minnows exposed to a deiodinase inhibitor, iopanoic acid. Environmental Toxicology and Chemistry 36, 2942-2952.
Crane, H.M., Pickford, D.B., Hutchinson, T.H., Brown, J.A., 2006. The effects of methimazole on development of the fathead minnow, pimephales promelas, from embryo to adult. Toxicological Sciences 93, 278-285.
Hernandez-Mariano JA, Torres-Sanchez L, Bassol-Mayagoitia S, Escamilla-Nunez M, Cebrian ME, Villeda-Gutierrez EA, Lopez-Rodriguez G, Felix-Arellano EE, Blanco-Munoz J. 2017. Effect of exposure to p,p '-dde during the first half of pregnancy in the maternal thyroid profile of female residents in a mexican floriculture area. Environmental Research. 156:597-604.
Liu XS, Cai Y, Wang Y, Xu SH, Ji K, Choi K. 2019. Effects of tris(1,3-dichloro-2-propyl) phosphate (tdcpp) and triphenyl phosphate (tpp) on sex-dependent alterations of thyroid hormones in adult zebrafish. Ecotoxicology and Environmental Safety. 170:25-32.
Nelson, K., Schroeder, A., Ankley, G., Blackwell, B., Blanksma, C., Degitz, S., Flynn, K., Jensen, K., Johnson, R., Kahl, M., Knapen, D., Kosian, P., Milsk, R., Randolph, E., Saari, T., Stinckens, E., Vergauwen, L., Villeneuve, D., 2016. Impaired anterior swim bladder inflation following exposure to the thyroid peroxidase inhibitor 2-mercaptobenzothiazole part I: Fathead minnow. Aquatic Toxicology 173, 192-203.
Stinckens, E., Vergauwen, L., Blackwell, B.R., Anldey, G.T., Villeneuve, D.L., Knapen, D., 2020. Effect of Thyroperoxidase and Deiodinase Inhibition on Anterior Swim Bladder Inflation in the Zebrafish. Environmental Science & Technology 54, 6213-6223.
Stinckens, E., Vergauwen, L., Schroeder, A., Maho, W., Blackwell, B., Witters, H., Blust, R., Ankley, G., Covaci, A., Villeneuve, D., Knapen, D., 2016. Impaired anterior swim bladder inflation following exposure to the thyroid peroxidase inhibitor 2-mercaptobenzothiazole part II: Zebrafish. Aquatic Toxicology 173, 204-217.
Wang, J.X., Shi, G.H., Yao, J.Z., Sheng, N., Cui, R.N., Su, Z.B., Guo, Y., Dai, J.Y., 2020. Perfluoropolyether carboxylic acids (novel alternatives to PFOA) impair zebrafish posterior swim bladder development via thyroid hormone disruption. Environment International 134.
Webster GM, Venners SA, Mattman A, Martin JW. 2014. Associations between perfluoroalkyl acids (pfass) and maternal thyroid hormones in early pregnancy: A population-based cohort study. Environmental Research. 133:338-347.